Pathway: L-proline biosynthesis
Organism: Klebsiella variicola (strain 342) (Klebsiella pneumoniae)

Class: Amino-acid biosynthesis

Sub-pathway: L-glutamate 5-semialdehyde from L-glutamate
Step 1 of 2: Glutamate 5-kinase, gene proB (KPK_4409), UniProt B5Y168, EC 2.7.2.11
  L-glutamate + ATP = L-glutamyl 5-phosphate + ADP [RHEA:14877]
  Location: Cytoplasm
  Evidence for the pathway: by sequence model
Step 2 of 2: Gamma-glutamyl phosphate reductase, gene proA (KPK_4410), UniProt B5Y169, EC 1.2.1.41
  L-glutamate 5-semialdehyde + phosphate + NADP(+) = L-glutamyl 5-phosphate + NADPH + H(+) [RHEA:19541]
  Location: Cytoplasm
  Evidence for the pathway: by sequence model
